Network: Ca2+ entry, Ligand-gated Ca2+ channel
KEGG network element N01642, Homo sapiens
Type: Reference

[Definition]
Ca2+(extracellular) -- LGCC -> Ca2+(cyto)

[Steps]
1) Ca2+(extracellular) (Calcium cation) is converted or moved to Ca2+(cyto) (Calcium cation) by LGCC (CHRNA7, GRIN1, GRIN2A, GRIN2C, GRIN2D, P2RX1, P2RX2, P2RX3, P2RX4, P2RX5, P2RX6, P2RX7).

[Metabolites]
  Calcium cation (C00076)

[Genes]
  CHRNA7; cholinergic receptor nicotinic alpha 7 subunit (GeneID 1139)
  GRIN1; glutamate ionotropic receptor NMDA type subunit 1 (GeneID 2902)
  GRIN2A; glutamate ionotropic receptor NMDA type subunit 2A (GeneID 2903)
  GRIN2C; glutamate ionotropic receptor NMDA type subunit 2C (GeneID 2905)
  GRIN2D; glutamate ionotropic receptor NMDA type subunit 2D (GeneID 2906)
  P2RX1; purinergic receptor P2X 1 (GeneID 5023)
  P2RX2; purinergic receptor P2X 2 (GeneID 22953)
  P2RX3; purinergic receptor P2X 3 (GeneID 5024)
  P2RX4; purinergic receptor P2X 4 (GeneID 5025)
  P2RX5; purinergic receptor P2X 5 (GeneID 5026)
  P2RX6; purinergic receptor P2X 6 (GeneID 9127)
  P2RX7; purinergic receptor P2X 7 (GeneID 5027)

[Network maps]
  Calcium signaling (nt06528)

[Pathways]
  Calcium signaling pathway (hsa04020)

[References]
  Berridge MJ. Calcium signalling remodelling and disease. Biochem Soc Trans 40:297-309 (2012) doi:10.1042/BST20110766
  Rao R et al. Ligand-Gated Ion Channels as Targets for Treatment and Management of Cancers. Front Physiol 13:839437 (2022) doi:10.3389/fphys.2022.839437
  Pankratov Y and Lalo U. Calcium permeability of ligand-gated Ca2+ channels. Eur J Pharmacol 739:60-73 (2014) doi:10.1016/j.ejphar.2013.11.017
